Regulog: DVU0379 - Desulfovibrionales
Species: Desulfovibrionales
Database: RegPrecise 3
Biological process: Uranium reduction
Regulator family: CRP
Regulator type: Transcription factor
Genomes: Desulfovibrio desulfuricans G20 (7 genes); Desulfovibrio vulgaris Hildenborough (8 genes); Desulfovibrio salexigens DSM 2638 (6 genes)
Most common sites: CTGTAGCAAATGCTACGG, CTGTTGCGGGTGCAACCG, ATGTTGCATTTGCAACGG

Regulated gene orthologs, most conserved first:
- trxB (Thioredoxin reductase (EC 1.8.1.9)): 3 of 3 genomes (Dde_0465, DVU0377, Desal_1363)
- nhaC (Na+/H+ antiporter NhaC): 1 of 3 genomes (Dde_0461)
- nhaC-1 (Na+/H+ antiporter NhaC): 1 of 3 genomes (DVU0381)
